Reaction: O2 + Reduced flavoprotein + Alkane <-> H2O + Oxidized flavoprotein + ROH (SABIO-RK)
KEGG Reaction: R04122